Pathway: lipoprotein biosynthesis (signal peptide cleavage)
Organism: Rickettsia typhi (strain ATCC VR-144 / Wilmington)

Class: Protein modification

Member: Lipoprotein signal peptidase, gene lspA (RT0394), UniProt Q68WX1, EC 3.4.23.36
  Release of signal peptides from bacterial membrane prolipoproteins. Hydrolyzes -Xaa-Yaa-Zaa-|-(S,diacylglyceryl)Cys-, in which Xaa is hydrophobic (preferably Leu), and Yaa (Ala or Ser) and Zaa (Gly or Ala) have small, neutral side chains.
  Location: Cell inner membrane; Multi-pass membrane protein
  Evidence for the pathway: by sequence model
